Curated chemical-gene interactions, Comparative Toxicogenomics Database
Organism: Sus scrofa

The compound affects the activity of protein:
- AGT (PMID 21127344)

Compound: Losartan (MeSH D019808)
